Organism: Helicobacter pylori (strain P12)

Sub-pathway: L-tryptophan from chorismate
Step 2 of 5: Anthranilate phosphoribosyltransferase, gene trpD (HPP12_1246), UniProt B6JNC0, EC 2.4.2.18
  N-(5-phospho-beta-D-ribosyl)anthranilate + diphosphate = 5-phospho-alpha-D-ribose 1-diphosphate + anthranilate [RHEA:11768]
  Cofactors: Mg(2+)
  Evidence for the pathway: by sequence model
Step 5 of 5: Tryptophan synthase alpha chain, gene trpA (HPP12_1243), UniProt B6JNB7, EC 4.2.1.20
  (1S,2R)-1-C-(indol-3-yl)glycerol 3-phosphate + L-serine = D-glyceraldehyde 3-phosphate + L-tryptophan + H2O [RHEA:10532]
  Evidence for the pathway: by sequence model

Pathway: L-tryptophan biosynthesis (amino-acid biosynthesis) in Helicobacter pylori (strain P12).
